Equation: [L-4-(L-arginin-2-N-yl)aspartate](n)-L-aspartate + L-arginine + ATP = [L-4-(L-arginin-2-N-yl)aspartate](n+1) + ADP + phosphate + H(+)
Left side:
- [L-4-(L-arginin-2-N-yl)aspartate](n)-L-aspartate: POLYMER:13733; formula C24H40N11O12(C10H17N5O4)n-2, charge (-1)(0)n-2; polymer of CHEBI:137990
- L-arginine [L-argininium(1+)]: CHEBI:32682; formula C6H15N4O2, charge 1; SMILES NC(=[NH2+])NCCC[C@H]([NH3+])C(=O)[O-]
- ATP [ATP(4−)]: CHEBI:30616; formula C10H12N5O13P3, charge -4; SMILES Nc1ncnc2c1ncn2[C@@H]1O[C@H](COP(=O)([O-])OP(=O)([O-])OP(=O)([O-])[O-])[C@@H](O)[C@H]1O
Right side:
- [L-4-(L-arginin-2-N-yl)aspartate](n+1): POLYMER:13732; formula C20H36N10O9(C10H17N5O4)n-1, charge (0)(0)n-1; polymer of CHEBI:137986
- ADP [ADP(3−)]: CHEBI:456216; formula C10H12N5O10P2, charge -3; SMILES Nc1ncnc2c1ncn2[C@@H]1O[C@H](COP(=O)([O-])OP(=O)([O-])[O-])[C@@H](O)[C@H]1O
- phosphate [hydrogenphosphate]: CHEBI:43474; formula HO4P, charge -2; SMILES O=P([O-])([O-])O
- H(+) [hydron]: CHEBI:15378; formula H, charge 1; SMILES [H+]
Status: approved, chemically balanced.

Enzymes curated in Swiss-Prot (5 proteins, 5 organisms):
- Geminocystis herdmanii (strain PCC 6308) (Synechocystis sp. (strain PCC 6308)): cphA (P56947; experimental; PMID:11319097)
- Crocosphaera subtropica (strain ATCC 51142 / BH68) (Cyanothece sp. (strain ATCC 51142)): cphA (Q9KGY4)
- Nostoc sp. (strain PCC 7120 / SAG 25.82 / UTEX 2576): cphA (P58572)
- Synechocystis sp. (strain ATCC 27184 / PCC 6803 / Kazusa): cphA (P73833)
- Trichormus variabilis (strain ATCC 29413 / PCC 7937) (Anabaena variabilis): cphA (O86109)

Literature: PMID:12132696, PMID:11131019, PMID:6767688, PMID:9652408, PMID:10951215, PMID:11319097

Enzyme classification: EC 6.3.2.30, cyanophycin synthase (L-arginine-adding)
Gene Ontology function: GO:0071161 cyanophycin synthetase activity (L-arginine-adding)
Cross-references: MetaCyc 6.3.2.30-RXN; KEGG R09593
Rhea entry RHEA:23888.
